FAM131B: pathway-derived functional interactions
Reactome functional interaction network. Organism: Homo sapiens.

- FAM131B is functionally linked, without direction, to [same complex, shared input] MAP2K1, MAP2K2, MAPK1, MAPK3, MARK3.
- FAM131B is inhibited by (-) [inhibition, same complex, shared input] KSR1.
- FAM131B is inhibited by (-) [inhibition, shared input] BRAF.
- FAM131B is inhibited by (-) [inhibition] HRAS, KRAS, NRAS, PEBP1, RAF1, YWHAB.